Pkn2 (MGI:MGI:109211)
Organism: Mus musculus
Type: Gene Ontology causal activity model

Other statements:
- Pkn2 (located in cytoplasm) [PMID 12783890]
- Pkn2 (located in nucleus) [PMID 12783890]
- Pkn2 (part of protein-containing complex) [PMID 23223530]